A compound

Properties:
  Formula: C36H58N3O27R

Reactions:
  CMP-N-acetylneuraminate + N-Acetyl-alpha-neuraminyl-(2->3)-beta-D-galactosyl-(1->3)-N-acetyl-beta-D-glucosaminyl-R <=> CMP + this compound (R12636, EC 2.4.3.10)

Name of this compound: N-Acetyl-alpha-neuraminyl-(2->3)-beta-D-galactosyl-(1->3)-[N-acetyl-alpha-neuraminyl-(2->6)]-N-acetyl-beta-D-glucosaminyl-R
KEGG compound C22295

Comment:
  Generic compound in reaction hierarchy
